Reaction: N-methylhydantoin (MNXM1762) + NH4(+) (MNXM729302) = H(+) (MNXM1) + creatinine (MNXM728946) + H2O (WATER)
Mass and charge balanced.
Compounds:
- N-methylhydantoin (MNXM1762; chebi:16354), C4H6N2O2, charge 0, SMILES CN1CC(=O)NC1=O
- NH4(+) (MNXM729302; chebi:28938), H4N, charge 1, SMILES [H][N+]([H])([H])[H]
- H(+) (MNXM1; mnx:PROTON), H, charge 1, SMILES [H+]
- creatinine (MNXM728946; chebi:16737), C4H7N3O, charge 0, SMILES CN1CC(=O)NC1=N
- H2O (WATER; mnx:WATER), H2O, charge 0, SMILES [H]O[H]

The same reaction in each source database:
- KEGG: Creatinine + H2O <=> N-Methylhydantoin + Ammonia
- MetaCyc: H+ + H2O + creatinine => ammonium + N-methylhydantoin
- Rhea: creatinine + H2O + H(+) = N-methylhydantoin + NH4(+)
- ModelSEED: H2O + H+ + Creatinine = NH3 + N-Methylhydantoin
- ModelSEED: H2O + H+ + Creatinine = N-Methylhydantoin + NH4+

Names: creatinine iminohydrolase; Creatinine iminohydrolase; R02922; creatinine deaminase; creatinine desiminase; creatinine hydrolase; cytosine deaminase
EC numbers: 3.5.4.1 (cytosine deaminase); 3.5.4.21 (creatinine deaminase)
Source identifiers: KEGG R02922, MetaCyc CREATININE-DEAMINASE-RXN, Rhea 12681, ModelSEED rxn02090, ModelSEED rxn40709
MetaNetX MNXR107828
